# Pcyt2 (phosphate cytidylyltransferase 2, ethanolamine)

Organism: Mus musculus
Source: PhosphoSitePlus regulatory sites

Modified sites with a known effect (2):
- S215 phosphorylation: VSQFLQTsQKIIQFA | function: enzymatic activity, induced | process: cell growth, induced | PMID 24519946
- S223 phosphorylation: QKIIQFAsGKEPQPG | function: enzymatic activity, induced | process: cell growth, induced | PMID 24519946

Protein type: EC 2.7.7.14; Lipid Metabolism - glycerophospholipid; Transferase
UniProt: Q922E4
